TUS1 (SGD:S000004417)
Organism: Saccharomyces cerevisiae S288C
Type: Gene Ontology causal activity model

Annotated activities:
- TUS1 has guanyl-nucleotide exchange factor activity [direct assay: PMID 11839800]
- TUS1 acts in fungal-type cell wall organization [mutant phenotype: PMID 11839800]
- TUS1 acts in positive regulation of mitotic actomyosin contractile ring assembly (happens during mitotic anaphase) [mutant phenotype: PMID 16763112]
- TUS1 acts in signal transduction [mutant phenotype: PMID 11839800]
Other statements:
- TUS1 (located in cellular bud neck) [direct assay: PMID 16763112]
- TUS1 (located in incipient cellular bud site) [direct assay: PMID 18256282]